UDP-N-acetyl-α-D-galactosaminuronate biosynthesis

Source: MetaCyc pathway diagram

Processes:
1. 2 NAD+ + UDP-N-acetyl-α-D-glucosamine + H2O => 3 H+ + UDP-N-acetyl-α-D-glucosaminouronate + 2 NADH
   catalysed by: WbpO; WbpA (needs or is activated by K+, ammonium)
2. UDP-N-acetyl-α-D-glucosaminouronate => UDP-N-acetyl-α-D-galactosaminouronate
   catalysed by: WbpP

Identifier: PWY-7336
